LTB4
Type: metabolite

Targets:
1. BLT1 receptor [LTB4R] (agonist, full agonist; pKi 9.4; human)
2. BLT2 receptor [LTB4R2] (agonist, partial agonist; pIC50 7.6; human; PMID 18378794)
3. BLT2 receptor [LTB4R2] (agonist, partial agonist; pEC50 6.8; human; PMID 18378794)
4. BLT2 receptor [LTB4R2] (agonist, partial agonist; pKd 7.6; human; PMID 10934230)
5. Peroxisome proliferator-activated receptor-α (agonist; pIC50 7.0; unknown; PMID 8900274, 9171241)
6. TRPV1 [Trpv1] (activator, agonist; pEC50 4.9; rat; PMID 10823958)